Organism: Homo sapiens
Source: Surfaceome, subclasses

Members (11):
CD180, TLR1, TLR10, TLR2, TLR3, TLR4, TLR5, TLR6, TLR7, TLR8, TLR9

Category: Other_receptors;TOLL